Organism: Homo sapiens

Subunits:
Integrin alpha-V (ITGAV, UniProt P06756). The alpha-V (ITGAV) integrins are receptors for vitronectin, cytotactin, fibronectin, fibrinogen, laminin, matrix metalloproteinase-2, osteopontin, osteomodulin, prothrombin, thrombospondin and vWF. They recognize the sequence R-G-D in a wide array of ligands. In case of HIV-1 infection, the interaction with extracellular viral Tat protein seems to enhance angiogenesis in Kaposi's sarcoma lesions.
Integrin beta-3 (ITGB3, UniProt P05106)

Enzyme or complex: ITGAV-ITGB3 complex